A KEGG ortholog group

Name of this ortholog: putative lipid scramblase CLPTM1
KEGG ortholog K28803
Symbol: CLPTM1

Genes in model organisms:
* Homo sapiens (human): CLPTM1
* Drosophila melanogaster (fruit fly): CG3702
* Arabidopsis thaliana (thale cress): AT5G08500, AT5G23575
* Rattus norvegicus (rat): Clptm1
* Oryza sativa japonica (Japanese rice): 4335933
